12 reactions in ModelSEED biochemistry, ordered through shared intermediates.

1. UDP-glucose + Crocetin <=> UDP + beta-D-Glucosyl crocetin
  UDP-glucose:crocetin 8-O-D-glucosyltransferase, rxn16601; EC 2.4.1.271; dG'0 3.1 +/- 0.7 kcal/mol (eQuilibrator)
2. UDP-glucose + beta-D-Glucosyl crocetin <=> UDP + Bis(beta-D-glucosyl) crocetin
  UDP-glucose:beta-D-glucosylcrocetin 8'-O-D-glucosyltransferase, rxn16602; EC 2.4.1.271; dG'0 2.7 +/- 0.7 kcal/mol (eQuilibrator)
3. Bis(beta-D-glucosyl) crocetin + UDP-GLUCOSE <=> UDP + H+ + trans-Crocetin (beta-D-glucosyl) (beta-D-gentibiosyl) ester
  RXN-8474.c, rxn24949; EC 2.4.1.-; dG'0 -3.6 +/- 0.5 kcal/mol (eQuilibrator)
4. trans-Crocetin (beta-D-glucosyl) (beta-D-gentibiosyl) ester + UDP-GLUCOSE <=> UDP + H+ + Crocin
  RXN-8476.c, rxn24952; EC 2.4.1.-; dG'0 -3.6 +/- 0.5 kcal/mol (eQuilibrator)
5. UDP-glucose + trans-Crocetin (beta-D-glucosyl) (beta-D-gentibiosyl) ester <=> UDP + H+ + Crocin
  RXN-8476.c.metaexp.CPD-12575, rxn37359; EC 2.4.1.-; dG'0 -3.0 +/- 0.6 kcal/mol (eQuilibrator)
6. Crocetin + UDP-GLUCOSE <=> UDP + beta-D-Glucosyl crocetin
  UDP-glucose:crocetin 8-O-D-glucosyltransferase, rxn24945; EC 2.4.1.271; dG'0 2.4 +/- 0.6 kcal/mol (eQuilibrator)
7. beta-D-Glucosyl crocetin + UDP-GLUCOSE <=> UDP + H+ + beta-D-Gentiobiosyl crocetin
  RXN-8472.c, rxn24946; EC 2.4.1.-; dG'0 -3.6 +/- 0.5 kcal/mol (eQuilibrator)
8. UDP-glucose + beta-D-Gentiobiosyl crocetin <=> UDP + trans-Crocetin (beta-D-glucosyl) (beta-D-gentibiosyl) ester
  UDP-glucose:beta-D-gentiobiosylcrocetin 8'-O-D-glucosyltransferase, rxn16603; EC 2.4.1.271; dG'0 2.7 +/- 0.7 kcal/mol (eQuilibrator)
9. beta-D-Gentiobiosyl crocetin + UDP-GLUCOSE <=> UDP + trans-Crocetin (beta-D-glucosyl) (beta-D-gentibiosyl) ester
  UDP-glucose:crocetin 8-O-D-glucosyltransferase, rxn24951; EC 2.4.1.271; dG'0 2.0 +/- 0.6 kcal/mol (eQuilibrator)
10. UDP-glucose + Bis(beta-D-glucosyl) crocetin <=> UDP + H+ + trans-Crocetin (beta-D-glucosyl) (beta-D-gentibiosyl) ester
  RXN-8474.c.metaexp.CPD-12575, rxn37358; EC 2.4.1.-, 2.4.1.330; dG'0 -3.0 +/- 0.6 kcal/mol (eQuilibrator)
11. beta-D-Glucosyl crocetin + UDP-GLUCOSE <=> UDP + Bis(beta-D-glucosyl) crocetin
  UDP-glucose:crocetin 8-O-D-glucosyltransferase, rxn24948; EC 2.4.1.271; dG'0 2.0 +/- 0.6 kcal/mol (eQuilibrator)
12. UDP-glucose + beta-D-Glucosyl crocetin <=> UDP + H+ + beta-D-Gentiobiosyl crocetin
  RXN-8472.c.metaexp.CPD-12575, rxn37357; EC 2.4.1.-; dG'0 -3.0 +/- 0.6 kcal/mol (eQuilibrator)

Name of this MetaCyc pathway: crocetin esters biosynthesis
Classes: Apocarotenoid Biosynthesis; C40 Carotenoid Biosynthesis; Tetraterpenoid Biosynthesis; Carotenoid Biosynthesis; Terpenoid Biosynthesis; Secondary Metabolite Biosynthesis